Pathway figure: KEGG enrichment results related to the potential targets of Gyp LI
Paper: Comprehensive network pharmacology and experimentation to unveil the therapeutic efficacy and mechanisms of gypenoside LI in anaplastic thyroid cancer. Meiyu Liu, et al. BMC Cancer. 2025;25(NA). PMC12076972, F5
Possible Homo sapiens genes, matched automatically to the figure's text: EGFR, PPARA, HPSE, PDCD4, F2, VEGFA, SRC, CDK2, KIT

Caption: (A) KEGG enrichment results related to the potential targets of Gyp LI. (B) Target-pathway network diagram
